SCH 23390
Danio rerio, Comparative Toxicogenomics Database, MeSH C534628

Interactions in context:
- SCH 23390 inhibits the reaction [N-ethylpentylone results in increased expression of TH2 mRNA] (PMID 33667508)

Effects on cell and tissue processes:
- [SCH 23390 results in decreased response to light stimulus] which results in decreased locomotory behavior, in Embryo, Nonmammalian (PMID 29559250)
- tris(1,3-dichloro-2-propyl)phosphate inhibits the reaction [[SCH 23390 results in decreased response to light stimulus] which results in decreased locomotory behavior], in Embryo, Nonmammalian (PMID 29559250)
- SCH 23390 affects the reaction [N-ethylpentylone affects regulation of heart rate], in Heart (PMID 33667508)
- SCH 23390 results in decreased response to light stimulus, in Embryo, Nonmammalian (PMID 29559250)
- tris(1,3-dichloro-2-propyl)phosphate inhibits the reaction [SCH 23390 results in decreased response to light stimulus], in Embryo, Nonmammalian (PMID 29559250)
- SCH 23390 affects the reaction [N-ethylpentylone affects swimming behavior] (PMID 33667508)
